Vmn1r199 (MGI:MGI:2159662)
GO-CAM causal activity model. Organism: Mus musculus.

Annotated activities:
- Vmn1r199 acts causally upstream of or within response to pheromone [sequence similarity: PMID 11802169]
- Vmn1r199 has pheromone binding [sequence similarity: PMID 11802169]
- Vmn1r199 has pheromone receptor activity [sequence similarity: PMID 11802169]
Other statements:
- Vmn1r199 (located in plasma membrane) [sequence similarity: PMID 11802169]